Coordination Complexes
Gallus gallus, Comparative Toxicogenomics Database, MeSH D056831

Coordination Complexes binds to protein:
- LYZ (PMID 21429825)

Effects on cell and tissue processes:
- Coordination Complexes results in decreased positive regulation of angiogenesis, in Chorioallantoic Membrane (PMID 24026617, 24839939)
